Transcription factor: POU3F4 (POU class 3 homeobox 4)
Organism: Homo sapiens
Source: CollecTRI
Content: signed transcription factor to target gene interactions collected from curated and text-mined resources

Activated targets (1):
- GCG (glucagon): ExTRI, NTNU curated, TRRUST; PMID 10506141, 11834725, 17901057, 21824252

Repressed targets (1):
- POU5F1 (POU class 5 homeobox 1): GEREDB; PMID 7678695

Targets with no sign in the literature, counted as activated by default (3):
- POU3F4 (POU class 3 homeobox 4): ExTRI; PMID 8793109
- DRD1 (dopamine receptor D1): ExTRI, TFactS; PMID 8876240
- OXT (oxytocin/neurophysin I prepropeptide): ExTRI; PMID 8713948
